Protein: Cckar (cholecystokinin A receptor)
Species: Rattus norvegicus
Database: PhosphoSitePlus regulatory sites
Protein type: GPCR, family 1; Membrane protein, integral; Membrane protein, multi-pass; Receptor, GPCR
UniProt: P30551

Modified sites with a known effect (2):
- S260 phosphorylation: QGIKFDAsQKKSAKE | domain 7tm_1 | function: receptor desensitization, altered | PMID 11078715
- S264 phosphorylation: FDASQKKsAKEKKPS | domain 7tm_1 | function: receptor desensitization, altered | note: Constructs modifying S264 delayed the onset of desensitization. | PMID 11078715; 9203622
